MNXR143800: reaction in the MetaNetX namespace

Reaction: (Araf)36(Galf)30-Rha-GlcNAc-P-P-C50 (MNXM1371052) + 12 trans,octa-cis-decaprenylphospho-beta-D-arabinofuranose (MNXM1372587) = 12 trans,octa-cis-decaprenyl phosphate (MNXM1371455) + (Araf)48(Galf)30-Rha-GlcNAc-P-P-C50 (MNXM727397)
Not balanced or not checked.
Compounds:
- (Araf)36(Galf)30-Rha-GlcNAc-P-P-C50 (MNXM1371052; metacycM:CPD-12051), C409H666NO298P2, charge -3, SMILES C/C=C(/C)CC/C=C(/C)CC/C=C(/C)CC/C=C(/C)CC/C=C(/C)CC/C=C(/C)CC/C=C(/C)CC/C=C(/C)CC/C=C(\C)CC/C=C(\C)COP(=O)([O-])OP(=O)(O)O[C@@H]1O[C@H](CO)[C@@H](O[C@@H]2O[C@@H](C)[C@H](O[C@@H]3OC([C@@H](CO)O[C@@H]4OC([C@H](O)CO[C@@H]5OC([C@@H](CO)O[C@@H]6OC([C@@H](CO[C@@H]7OC([C@@H](CO)O[C@@H]8OC([C@@H](CO[C@@H]9OC([C@@H](CO)O[C@@H]%10OC([C@@H](CO[C@@H]%11OC([C@@H](CO)O[C@@H]%12OC([C@H](O)CO[C@@H]%13OC([C@@H](CO)OC%14=C([O-])[C@@H](O)C([C@H](O)CO[C@@H]%15OC([C@@H](CO)O[C@@H]%16OC([C@H](O)CO[C@@H]%17OC([C@@H](CO)O[C@@H]%18OC([C@H](O)CO[C@@H]%19OC([C@@H](CO)O[C@@H]%20OC([C@H](O)CO[C@@H]%21OC([C@@H](CO)O[C@@H]%22OC([C@H](O)CO[C@@H]%23OC([C@@H](CO)O[C@@H]%24OC([C@H](O)CO[C@@H]%25OC([C@@H](CO)O[C@@H]%26OC([C@H](O)CO[C@@H]%27OC([C@@H](CO)O[C@@H]%28OC([C@H](O)CO[C@@H]%29OC([C@@H](CO)O[C@@H]%30OC([C@H](O)CO[C@@H]%31OC([C@@H](CO)O[C@@H]%32OC([C@H](O)CO)[C@H](O)[C@H]%32O)[C@H](O)[C@H]%31O)[C@H](O)[C@H]%30O)[C@H](O)[C@H]%29O)[C@H](O)[C@H]%28O)[C@H](O)[C@H]%27O)[C@H](O)[C@H]%26O)[C@H](O)[C@H]%25O)[C@H](O)[C@H]%24O)[C@H](O)[C@H]%23O)[C@H](O)[C@H]%22O)[C@H](O)[C@H]%21O)[C@H](O)[C@H]%20O)[C@H](O)[C@H]%19O)[C@H](O)[C@H]%18O)[C@H](O)[C@H]%17O)[C@H](O)[C@H]%16O)[C@H](O)[C@H]%15O)O%14)[C@H](O)[C@H]%13O)[C@H](O)[C@H]%12O)[C@H](O)[C@H]%11O)OC%11O[C@H](COC%12O[C@H](COC%13O[C@H](COC%14O[C@H](COC%15O[C@H](COC%16O[C@H](COC%17O[C@H](COC%18O[C@H](COC%19O[C@H](COC%20O[C@H](CO)[C@@H](O)[C@@H]%20O)[C@@H](O)[C@@H]%19O)[C@@H](O)[C@@H]%18O)[C@@H](O)[C@@H]%17O)[C@@H](O)[C@@H]%16O)[C@@H](O[C@H]%16O[C@H](CO)[C@@H](O)[C@@H]%16O)[C@@H]%15O)[C@@H](O)[C@@H]%14O)[C@@H](O)[C@@H]%13O)[C@@H](O)[C@@H]%12O)[C@@H](O)[C@@H]%11O)[C@H](O)[C@H]%10O)[C@H](O)[C@H]9O)OC9O[C@H](COC%10O[C@H](COC%11O[C@H](COC%12O[C@H](COC%13O[C@H](COC%14O[C@H](COC%15O[C@H](COC%16O[C@H](COC%17O[C@H](COC%18O[C@H](CO)[C@@H](O)[C@@H]%18O)[C@@H](O)[C@@H]%17O)[C@@H](O)[C@@H]%16O)[C@@H](O)[C@@H]%15O)[C@@H](O)[C@@H]%14O)[C@@H](OC%14O[C@H](CO)[C@@H](O)[C@@H]%14O)[C@@H]%13O)[C@@H](O)[C@@H]%12O)[C@@H](O)[C@@H]%11O)[C@@H](O)[C@@H]%10O)[C@@H](O)[C@@H]9O)[C@H](O)[C@H]8O)[C@H](O)[C@H]7O)OC7O[C@H](COC8O[C@H](COC9O[C@H](COC%10O[C@H](COC%11O[C@H](COC%12O[C@H](COC%13O[C@H](COC%14O[C@H](COC%15O[C@H](COC%16O[C@H](CO)[C@@H](O)[C@@H]%16O)[C@@H](O)[C@@H]%15O)[C@@H](O)[C@@H]%14O)[C@@H](O)[C@@H]%13O)[C@@H](O)[C@@H]%12O)[C@@H](OC%12O[C@H](CO)[C@@H](O)[C@@H]%12O)[C@@H]%11O)[C@@H](O)[C@@H]%10O)[C@@H](O)[C@@H]9O)[C@@H](O)[C@@H]8O)[C@@H](O)[C@@H]7O)[C@H](O)[C@H]6O)[C@H](O)[C@H]5O)[C@H](O)[C@H]4O)[C@H](O)[C@H]3O)[C@@H](O)[C@H]2O)[C@H](O)[C@H]1N=C(C)[O-]
- trans,octa-cis-decaprenylphospho-beta-D-arabinofuranose (MNXM1372587; chebi:65066), C55H90O8P, charge -1, SMILES CC(C)=CCC/C(C)=C/CC/C(C)=C\CC/C(C)=C\CC/C(C)=C\CC/C(C)=C\CC/C(C)=C\CC/C(C)=C\CC/C(C)=C\CC/C(C)=C\COP(=O)([O-])O[C@@H]1O[C@H](CO)[C@@H](O)[C@@H]1O
- trans,octa-cis-decaprenyl phosphate (MNXM1371455; chebi:65079), C50H81O4P, charge -2, SMILES CC(C)=CCC/C(C)=C/CC/C(C)=C\CC/C(C)=C\CC/C(C)=C\CC/C(C)=C\CC/C(C)=C\CC/C(C)=C\CC/C(C)=C\CC/C(C)=C\COP(=O)([O-])[O-]
- (Araf)48(Galf)30-Rha-GlcNAc-P-P-C50 (MNXM727397; metacycM:CPD-12063), C519H842NO386P2, charge -3, SMILES C/C=C(/C)CC/C=C(/C)CC/C=C(/C)CC/C=C(/C)CC/C=C(/C)CC/C=C(/C)CC/C=C(/C)CC/C=C(/C)CC/C=C(\C)CC/C=C(\C)COP(=O)([O-])OP(=O)(O)O[C@@H]1O[C@H](CO)[C@@H](O[C@@H]2O[C@@H](C)[C@H](O[C@@H]3OC([C@@H](CO)O[C@@H]4OC([C@H](O)CO[C@@H]5OC([C@@H](CO)O[C@@H]6OC([C@@H](CO[C@@H]7OC([C@@H](CO)O[C@@H]8OC([C@@H](CO[C@@H]9OC([C@@H](CO)O[C@@H]%10OC([C@@H](CO[C@@H]%11OC([C@@H](CO)O[C@@H]%12OC([C@H](O)CO[C@@H]%13OC([C@@H](CO)OC%14=C([O-])[C@@H](O)C([C@H](O)CO[C@@H]%15OC([C@@H](CO)O[C@@H]%16OC([C@H](O)CO[C@@H]%17OC([C@@H](CO)O[C@@H]%18OC([C@H](O)CO[C@@H]%19OC([C@@H](CO)O[C@@H]%20OC([C@H](O)CO[C@@H]%21OC([C@H](CO)O[C@@H]%22OC([C@H](O)CO[C@@H]%23OC([C@@H](CO)O[C@@H]%24OC([C@H](O)CO[C@@H]%25OC([C@@H](CO)O[C@@H]%26OC([C@H](O)CO[C@@H]%27OC([C@@H](CO)O[C@@H]%28OC([C@H](O)CO[C@@H]%29OC([C@@H](CO)O[C@@H]%30OC([C@H](O)CO[C@@H]%31OC([C@@H](CO)O[C@@H]%32OC([C@H](O)CO)[C@H](O)[C@H]%32O)[C@H](O)[C@H]%31O)[C@H](O)[C@H]%30O)[C@H](O)[C@H]%29O)[C@H](O)[C@H]%28O)[C@H](O)[C@H]%27O)[C@H](O)[C@H]%26O)[C@H](O)[C@H]%25O)[C@H](O)[C@H]%24O)[C@H](O)[C@H]%23O)[C@H](O)[C@H]%22O)[C@H](O)[C@H]%21O)[C@H](O)[C@H]%20O)[C@H](O)[C@H]%19O)[C@H](O)[C@H]%18O)[C@H](O)[C@H]%17O)[C@H](O)[C@H]%16O)[C@H](O)[C@H]%15O)O%14)[C@H](O)[C@H]%13O)[C@H](O)[C@H]%12O)[C@H](O)[C@H]%11O)OC%11O[C@H](COC%12O[C@H](COC%13O[C@H](COC%14O[C@H](COC%15O[C@H](COC%16O[C@H](COC%17O[C@H](COC%18O[C@H](COC%19O[C@H](COC%20O[C@H](COC%21O[C@H](COC%22O[C@H](COC%23O[C@H](COC%24O[C@H](COC%25O[C@H](COC%26O[C@H](COC%27O[C@H](COC%28O[C@H](CO)[C@@H](O)[C@@H]%28O)[C@@H](O)[C@@H]%27O)[C@@H](O)[C@@H]%26O)[C@@H](O)[C@@H]%25O)[C@@H](O)[C@@H]%24O)[C@@H](O)[C@@H]%23O)[C@@H](O)[C@@H]%22O)[C@@H](O)[C@@H]%21O)[C@@H](O)[C@@H]%20O)[C@@H](O)[C@@H]%19O)[C@@H](O)[C@@H]%18O)[C@@H](O)[C@@H]%17O)[C@@H](O)[C@@H]%16O)[C@@H](O)[C@@H]%15O)[C@@H](O)[C@@H]%14O)[C@@H](O)[C@@H]%13O)[C@@H](O)[C@@H]%12O)[C@@H](O)[C@@H]%11O)[C@H](O)[C@H]%10O)[C@H](O)[C@H]9O)OC9O[C@H](COC%10O[C@H](COC%11O[C@H](COC%12O[C@H](COC%13O[C@H](COC%14O[C@H](COC%15O[C@H](COC%16O[C@H](COC%17O[C@H](COC%18O[C@H](COC%19O[C@H](COC%20O[C@H](COC%21O[C@H](COC%22O[C@H](COC%23O[C@H](COC%24O[C@H](COC%25O[C@H](COC%26O[C@H](CO)[C@@H](O)[C@@H]%26O)[C@@H](O)[C@@H]%25O)[C@@H](O)[C@@H]%24O)[C@@H](O)[C@@H]%23O)[C@@H](O)[C@@H]%22O)[C@@H](O)[C@@H]%21O)[C@@H](O)[C@@H]%20O)[C@@H](O)[C@@H]%19O)[C@@H](O)[C@@H]%18O)[C@@H](O)[C@@H]%17O)[C@@H](O)[C@@H]%16O)[C@@H](O)[C@@H]%15O)[C@@H](O)[C@@H]%14O)[C@@H](O)[C@@H]%13O)[C@@H](O)[C@@H]%12O)[C@@H](O)[C@@H]%11O)[C@@H](O)[C@@H]%10O)[C@@H](O)[C@@H]9O)[C@H](O)[C@H]8O)[C@H](O)[C@H]7O)OC7O[C@H](COC8O[C@H](COC9O[C@H](COC%10O[C@H](COC%11O[C@H](COC%12O[C@H](COC%13O[C@H](COC%14O[C@H](COC%15O[C@H](COC%16O[C@H](COC%17O[C@H](COC%18O[C@H](COC%19O[C@H](COC%20O[C@H](COC%21O[C@H](COC%22O[C@H](COC%23O[C@H](COC%24O[C@H](CO)[C@@H](O)[C@@H]%24O)[C@@H](O)[C@@H]%23O)[C@@H](O)[C@@H]%22O)[C@@H](O)[C@@H]%21O)[C@@H](O)[C@@H]%20O)[C@@H](O)[C@@H]%19O)[C@@H](O)[C@@H]%18O)[C@@H](O)[C@@H]%17O)[C@@H](O)[C@@H]%16O)[C@@H](O)[C@@H]%15O)[C@@H](O)[C@@H]%14O)[C@@H](O)[C@@H]%13O)[C@@H](O)[C@@H]%12O)[C@@H](OC%12O[C@H](CO)[C@@H](O)[C@@H]%12O)[C@@H]%11O)[C@@H](O)[C@@H]%10O)[C@@H](O)[C@@H]9O)[C@@H](O)[C@@H]8O)[C@@H](O)[C@@H]7O)[C@H](O)[C@H]6O)[C@H](O)[C@H]5O)[C@H](O)[C@H]4O)[C@H](O)[C@H]3O)[C@@H](O)[C@H]2O)[C@H](O)[C@H]1N=C(C)[O-]

The same reaction in each source database:
- MetaCyc RXN-11094: (Araf)36(Galf)30-Rha-GlcNAc-P-P-C50 + 12 trans,octacis-decaprenylphospho-beta-D-arabinofuranose => (Araf)48(Galf)30-Rha-GlcNAc-P-P-C50 + 12 trans,octacis-decaprenyl phosphate + 12 H+
